Pathway: oxidative phosphorylation
Organism: Polypterus sp. (Bichir)

Class: Energy metabolism

Member: Cytochrome c oxidase subunit 1, gene mt-co1, UniProt P29651, EC 7.1.1.9
  4 Fe(II)-[cytochrome c] + O2 + 8 H(+)(in) => 4 Fe(III)-[cytochrome c] + 2 H2O + 4 H(+)(out) [RHEA:11436]
  Cofactors: heme, Cu cation
  Location: Mitochondrion inner membrane; Multi-pass membrane protein
  Function: Component of the cytochrome c oxidase, the last enzyme in the mitochondrial electron transport chain which drives oxidative phosphorylation. The respiratory chain contains 3 multisubunit complexes succinate dehydrogenase (complex II, CII), ubiquinol-cytochrome c oxidoreductase (cytochrome b-c1 complex, complex III, CIII) and cytochrome c oxidase (complex IV, CIV), that cooperate to transfer electrons derived from NADH and succinate to molecular oxygen, creating an electrochemical gradient over the inner membrane that drives transmembrane transport and the ATP synthase. Cytochrome c oxidase is the component of the respiratory chain that catalyzes the reduction of oxygen to water. Electrons originating from reduced cytochrome c in the intermembrane space (IMS) are transferred via the dinuclear copper A center (CU(A)) of subunit 2 and heme A of subunit 1 to the active site in subunit 1, a binuclear center (BNC) formed by heme A3 and copper B (CU(B)). The BNC reduces molecular oxygen to 2 water molecules using 4 electrons from cytochrome c in the IMS and 4 protons from the mitochondrial matrix.
  Evidence for the pathway: by similarity
